# C1b-C1b:C1b+*-*+C6a:C6a-C5a; C6a-C5a:O6a+*-*+S2a:C1b+O6a-C1b+O5a
KEGG reaction class RC02982 (atom-type changes at the reaction centre, the different atoms and the matched atoms)

Substrate-product pairs:
Malonyl-CoA / 8-Methyl-6-nonenoic acid

Reactions:
2-Methylpropanoyl-CoA + 3 Malonyl-CoA <=> 8-Methyl-6-nonenoic acid (R09090)

Pathways:
Biosynthesis of various alkaloids (rn00996)
